Organism: Homo sapiens

Regulation collected from pathway and interaction resources:
1. CSNK2A1 (Casein kinase II subunit alpha) activates [this gene product] [HPRD, PhosphoNetworks, PhosphoPoint, SPIKE, Wang; PMID 16169070, 16713569]
2. UBE2I (SUMO-conjugating enzyme UBC9) activates [this gene product] [HINT, Lit-BM-17, SIGNOR; PMID 23686912, 21988832]
3. ATM (Serine-protein kinase ATM) acts on [this gene product] [SPIKE; PMID 17525332]
4. GSK3B (Glycogen synthase kinase-3 beta) activates [this gene product] [NetworKIN, PhosphoNetworks, Wang; PMID 17570479]
5. MYC (Myc proto-oncogene protein) activates [this gene product] [SPIKE; PMID 17093053]
6. Signalling regulators without a cited paper, each activates [this gene product]: AKT1, CDK5, CDK6, CSNK2A2, MAPK10, MAPK14, MAPK3, MAPK8, MAPK9, PAK4, PDIK1L, PIM2, PLK1, PRKACA, STK17A [PhosphoNetworks, Wang]; CSNK1E, MAST1, NTRK3, PAK1, PBK, PRKCA, WEE1 [Wang]
7. Signalling regulators without a cited paper, each acts on [this gene product]: CDK2 [PhosphoSite, iPTMnet]
8. ETV4 (ETS translocation variant 4) induces transcription of [this gene product] [ExTRI, GEREDB, NTNU.Curated, TFactS; PMID 12527199]
9. YY1 (Transcriptional repressor protein YY1) induces transcription of [this gene product] [ExTRI, GEREDB, NTNU.Curated, TFactS; PMID 12527199]
10. hsa-miR-199a* targets the mRNA of [this gene product] [miRTarBase; PMID 25448600]
11. hsa-miR-373-3p targets the mRNA of [this gene product] [miRecords; PMID 15685193]
12. Sumoylation at Lys159 by UBE2I [SIGNOR; PMID 23686912]
13. Sumoylation at Lys454 by UBE2I [SIGNOR; PMID 23686912]
14. Phosphorylation at Thr568 by CDK2 [PhosphoSite]
15. Sumoylation at Lys626 by UBE2I [SIGNOR; PMID 23686912]
16. Binding partners, no direction known: AKR1C3 [HPRD, SPIKE; PMID 16169070, 16713569]; ATXN1 [HINT, HPRD, IntAct, Lit-BM-17, SPIKE; PMID 12659632, 16713569, 32814053]; BARD1 [HPRD, SPIKE; PMID 15383276, 16713569]; BHLHE40 [HPRD, SPIKE; PMID 16169070, 16713569]; CHD3 [HPRD, SPIKE; PMID 15383276, 16713569]; CREB1 [SPIKE; PMID 20936779]; DDX39B [HPRD, SPIKE; PMID 14667819, 16713569]; DLST [HPRD, SPIKE; PMID 16169070, 16713569]; DYNLL1 [HPRD, SPIKE; PMID 16169070, 16713569]; GNG11 [HPRD, SPIKE; PMID 16169070, 16713569]; HSPE1 [HPRD, SPIKE; PMID 16169070, 16713569]; IDH1 [HPRD, SPIKE; PMID 16169070, 16713569]; LAMA4 [HPRD, SPIKE; PMID 16169070, 16713569]; LYAR [HPRD, SPIKE; PMID 16169070]; MPHOSPH6 [HPRD, SPIKE; PMID 16169070, 16713569]; NACA [HPRD, SPIKE; PMID 16169070, 16713569]; NACA [HPRD, SPIKE; PMID 16169070, 16713569]; NFYA [HINT, HPRD, Lit-BM-17, SPIKE; PMID 10441475, 10571058, 16713569]; PAFAH1B3 [HPRD, SPIKE; PMID 16169070, 16713569]; PEX14 [HPRD, SPIKE; PMID 16169070, 16713569]; PIAS4 [HPRD, SPIKE; PMID 15383276, 16713569]; PIGC [HPRD, SPIKE; PMID 16169070, 16713569]; PNP [HPRD, SPIKE; PMID 16169070, 16713569]; PRPF40A [HPRD, SPIKE; PMID 15383276, 16713569]; PSMD11 [HPRD, SPIKE; PMID 16169070, 16713569]; SAT1 [HPRD, SPIKE; PMID 16169070, 16713569]; SERPINB9 [HPRD, SPIKE; PMID 16169070, 16713569]; TALDO1 [HPRD, SPIKE; PMID 15383276, 16713569]; TARDBP [HPRD, SPIKE; PMID 16169070, 16713569]; TERF1 [HPRD, SPIKE; PMID 16169070, 16713569]
17. Binding partners, no direction known: TNFRSF10C [HPRD, SPIKE; PMID 16169070, 16713569]; TOLLIP [HPRD, SPIKE; PMID 16169070, 16713569]; TP53 [HPRD, SPIKE; PMID 15383276, 16713569]; UTP3 [HPRD, SPIKE; PMID 16169070]; VIM [HPRD, SPIKE; PMID 15383276, 16713569]; WDR33 [HPRD, SPIKE; PMID 16169070, 16713569]; [this gene product] [BioGRID, HINT, HPRD, Lit-BM-17; PMID 12062805, 12237128, 12659632, 20509910, 14667819]; ZHX2 [HINT, HPRD; PMID 12741956, 26496610]; ZHX3 [HPRD, Lit-BM-17, SPIKE; PMID 12659632, 16713569]

Intercellular roles and location: intracellular

Target: ZHX1
Identifier: Q9UKY1
Protein name: Zinc fingers and homeoboxes protein 1